# Differentiated cells
Organism: Homo sapiens
Source: UniProt tissue, tissue

Members (4):
1. ATAD3B, FXYD3, GSDMA, GSDMC